Heterotrimeric GPCR signaling pathway (through_G alpha s_ACs_PKA_BRaf_and_ERKcascade)(canonical) ( GPCR signaling (G alpha s, PKA and ERK) ) (part 2 of 13)
Source: INOH, through Pathway Commons. Organism: Homo sapiens.
Pathway Commons derived these pairs by rule from the database's reactions. Any PMIDs belong to those reactions, and may not test the pair. Where INOH names a whole class, such as kinases, every member is listed, tested or not.

Binary relations derived from the pathway's reactions:
- Found in complexes with one another: ADORA2B, FSHB [PMID 14734786].
- Found in complexes with one another: ADORA2B, GAL [PMID 14734786].
- Found in complexes with one another: ADORA2B, GAST [PMID 14734786].
- Found in complexes with one another: ADORA2B, GCG [PMID 14734786].
- Found in complexes with one another: ADORA2B, GDF10 [PMID 14734786].
- Found in complexes with one another: ADORA2B, GDF11 [PMID 14734786].
- Found in complexes with one another: ADORA2B, GDF2 [PMID 14734786].
- Found in complexes with one another: ADORA2B, GDF3 [PMID 14734786].
- Found in complexes with one another: ADORA2B, GDF5 [PMID 14734786].
- Found in complexes with one another: ADORA2B, GDF6 [PMID 14734786].
- Found in complexes with one another: ADORA2B, GDF7 [PMID 14734786].
- Found in complexes with one another: ADORA2B, GDF9 [PMID 14734786].
- Found in complexes with one another: ADORA2B, GDNF [PMID 14734786].
- Found in complexes with one another: ADORA2B, GH1 [PMID 14734786].
- Found in complexes with one another: ADORA2B, GHRH [PMID 14734786].
- Found in complexes with one another: ADORA2B, GIP [PMID 14734786].
- Found in complexes with one another: ADORA2B, GNRH1 [PMID 14734786].
- Found in complexes with one another: ADORA2B, GRP [PMID 14734786].
- Found in complexes with one another: ADORA2B, HBEGF [PMID 14734786].
- Found in complexes with one another: ADORA2B, HGF [PMID 14734786].
- Found in complexes with one another: ADORA2B, IFNA1 [PMID 14734786].
- Found in complexes with one another: ADORA2B, IFNA10 [PMID 14734786].
- Found in complexes with one another: ADORA2B, IFNA13 [PMID 14734786].
- Found in complexes with one another: ADORA2B, IFNA14 [PMID 14734786].
- Found in complexes with one another: ADORA2B, IFNA16 [PMID 14734786].
- Found in complexes with one another: ADORA2B, IFNA17 [PMID 14734786].
- Found in complexes with one another: ADORA2B, IFNA2 [PMID 14734786].
- Found in complexes with one another: ADORA2B, IFNA21 [PMID 14734786].
- Found in complexes with one another: ADORA2B, IFNA4 [PMID 14734786].
- Found in complexes with one another: ADORA2B, IFNA5 [PMID 14734786].
- Found in complexes with one another: ADORA2B, IFNA6 [PMID 14734786].
- Found in complexes with one another: ADORA2B, IFNA7 [PMID 14734786].
- Found in complexes with one another: ADORA2B, IFNA8 [PMID 14734786].
- Found in complexes with one another: ADORA2B, IFNB1 [PMID 14734786].
- Found in complexes with one another: ADORA2B, IFNG [PMID 14734786].
- Found in complexes with one another: ADORA2B, IFNW1 [PMID 14734786].
- Found in complexes with one another: ADORA2B, IGF1 [PMID 14734786].
- Found in complexes with one another: ADORA2B, IGF2 [PMID 14734786].
- Found in complexes with one another: ADORA2B, IHH [PMID 14734786].
- Found in complexes with one another: ADORA2B, IL10 [PMID 14734786].
- Found in complexes with one another: ADORA2B, IL11 [PMID 14734786].
- Found in complexes with one another: ADORA2B, IL12A [PMID 14734786].
- Found in complexes with one another: ADORA2B, IL12B [PMID 14734786].
- Found in complexes with one another: ADORA2B, IL13 [PMID 14734786].
- Found in complexes with one another: ADORA2B, IL15 [PMID 14734786].
- Found in complexes with one another: ADORA2B, IL16 [PMID 14734786].
- Found in complexes with one another: ADORA2B, IL17A [PMID 14734786].
- Found in complexes with one another: ADORA2B, IL18 [PMID 14734786].
- Found in complexes with one another: ADORA2B, IL1A [PMID 14734786].
- Found in complexes with one another: ADORA2B, IL1B [PMID 14734786].
- Found in complexes with one another: ADORA2B, IL3 [PMID 14734786].
- Found in complexes with one another: ADORA2B, IL4 [PMID 14734786].
- Found in complexes with one another: ADORA2B, IL5 [PMID 14734786].
- Found in complexes with one another: ADORA2B, IL6 [PMID 14734786].
- Found in complexes with one another: ADORA2B, IL7 [PMID 14734786].
- Found in complexes with one another: ADORA2B, IL9 [PMID 14734786].
- Found in complexes with one another: ADORA2B, INHA [PMID 14734786].
- Found in complexes with one another: ADORA2B, INHBA [PMID 14734786].
- Found in complexes with one another: ADORA2B, INHBB [PMID 14734786].
- Found in complexes with one another: ADORA2B, INHBC [PMID 14734786].
- Found in complexes with one another: ADORA2B, INHBE [PMID 14734786].
- Found in complexes with one another: ADORA2B, INS [PMID 14734786].
- Found in complexes with one another: ADORA2B, JAG1 [PMID 14734786].
- Found in complexes with one another: ADORA2B, JAG2 [PMID 14734786].
- Found in complexes with one another: ADORA2B, KITLG [PMID 14734786].
- Found in complexes with one another: ADORA2B, KNG1 [PMID 14734786].
- Found in complexes with one another: ADORA2B, LEP [PMID 14734786].
- Found in complexes with one another: ADORA2B, LHB [PMID 14734786].
- Found in complexes with one another: ADORA2B, LIF [PMID 14734786].
- Found in complexes with one another: ADORA2B, LTA [PMID 14734786].
- Found in complexes with one another: ADORA2B, MLN [PMID 14734786].
- Found in complexes with one another: ADORA2B, MSTN [PMID 14734786].
- Found in complexes with one another: ADORA2B, NDP [PMID 14734786].
- Found in complexes with one another: ADORA2B, NGF [PMID 14734786].
- Found in complexes with one another: ADORA2B, NODAL [PMID 14734786].
- Found in complexes with one another: ADORA2B, NPPA [PMID 14734786].
- Found in complexes with one another: ADORA2B, NPY [PMID 14734786].
- Found in complexes with one another: ADORA2B, NRG1 [PMID 14734786].
- Found in complexes with one another: ADORA2B, NRG2 [PMID 14734786].
- Found in complexes with one another: ADORA2B, NRG3 [PMID 14734786].
- Found in complexes with one another: ADORA2B, NRG4 [PMID 14734786].
- Found in complexes with one another: ADORA2B, NTF3 [PMID 14734786].
- Found in complexes with one another: ADORA2B, NTF4 [PMID 14734786].
- Found in complexes with one another: ADORA2B, OXT [PMID 14734786].
- Found in complexes with one another: ADORA2B, PDGFA [PMID 14734786].
- Found in complexes with one another: ADORA2B, PDGFB [PMID 14734786].
- Found in complexes with one another: ADORA2B, POMC [PMID 14734786].
- Found in complexes with one another: ADORA2B, PPY [PMID 14734786].
- Found in complexes with one another: ADORA2B, PRL [PMID 14734786].
- Found in complexes with one another: ADORA2B, PRLH [PMID 14734786].
- Found in complexes with one another: ADORA2B, PYY [PMID 14734786].
- Found in complexes with one another: ADORA2B, SCT [PMID 14734786].
- Found in complexes with one another: ADORA2B, SHH [PMID 14734786].
- Found in complexes with one another: ADORA2B, SST [PMID 14734786].
- Found in complexes with one another: ADORA2B, TAC1 [PMID 14734786].
- Found in complexes with one another: ADORA2B, TAC3 [PMID 14734786].
- Found in complexes with one another: ADORA2B, TGFA [PMID 14734786].
- Found in complexes with one another: ADORA2B, TGFB1 [PMID 14734786].
- Found in complexes with one another: ADORA2B, TGFB2 [PMID 14734786].
- Found in complexes with one another: ADORA2B, TGFB3 [PMID 14734786].
- Found in complexes with one another: ADORA2B, THPO [PMID 14734786].
- Found in complexes with one another: ADORA2B, TNF [PMID 14734786].
- Found in complexes with one another: ADORA2B, TNFSF10 [PMID 14734786].
- Found in complexes with one another: ADORA2B, TRH [PMID 14734786].
- Found in complexes with one another: ADORA2B, TSHB [PMID 14734786].
- Found in complexes with one another: ADORA2B, TXLNA [PMID 14734786].
- Found in complexes with one another: ADORA2B, VEGFA [PMID 14734786].
- Found in complexes with one another: ADORA2B, VEGFB [PMID 14734786].
- Found in complexes with one another: ADORA2B, VEGFC [PMID 14734786].
- Found in complexes with one another: ADORA2B, VEGFD [PMID 14734786].
- Found in complexes with one another: ADORA2B, VIP [PMID 14734786].
- Found in complexes with one another: ADORA2B, WNT1 [PMID 14734786].
- Found in complexes with one another: ADORA2B, WNT10A [PMID 14734786].
- Found in complexes with one another: ADORA2B, WNT10B [PMID 14734786].
- Found in complexes with one another: ADORA2B, WNT11 [PMID 14734786].
- Found in complexes with one another: ADORA2B, WNT16 [PMID 14734786].
- Found in complexes with one another: ADORA2B, WNT2 [PMID 14734786].
- Found in complexes with one another: ADORA2B, WNT2B [PMID 14734786].
- Found in complexes with one another: ADORA2B, WNT3 [PMID 14734786].
- Found in complexes with one another: ADORA2B, WNT3A [PMID 14734786].
- Found in complexes with one another: ADORA2B, WNT4 [PMID 14734786].
- Found in complexes with one another: ADORA2B, WNT5A [PMID 14734786].
- Found in complexes with one another: ADORA2B, WNT5B [PMID 14734786].
- Found in complexes with one another: ADORA2B, WNT6 [PMID 14734786].
- Found in complexes with one another: ADORA2B, WNT7A [PMID 14734786].
- Found in complexes with one another: ADORA2B, WNT7B [PMID 14734786].
- Found in complexes with one another: ADORA2B, WNT8A [PMID 14734786].
- Found in complexes with one another: ADORA2B, WNT8B [PMID 14734786].
- Found in complexes with one another: ADORA2B, WNT9A [PMID 14734786].
- Found in complexes with one another: ADORA2B, WNT9B [PMID 14734786].
- Found in complexes with one another: AGTR1, GNAS, GNB3, GNGT2 [PMID 14734786].
- Found in complexes with one another: AGTR1, GNB5 [PMID 14734786].
- Found in complexes with one another: AGT, AGTR1 [PMID 14734786].
- Found in complexes with one another: AGTR1, AREG [PMID 14734786].
- Found in complexes with one another: AGTR1, AVP [PMID 14734786].
- Found in complexes with one another: AGTR1, BDNF [PMID 14734786].
- Found in complexes with one another: AGTR1, BMP10 [PMID 14734786].
- Found in complexes with one another: AGTR1, BMP15 [PMID 14734786].
- Found in complexes with one another: AGTR1, BMP2 [PMID 14734786].
- Found in complexes with one another: AGTR1, BMP3 [PMID 14734786].
- Found in complexes with one another: AGTR1, BMP4 [PMID 14734786].
- Found in complexes with one another: AGTR1, BMP5 [PMID 14734786].
- Found in complexes with one another: AGTR1, BMP6 [PMID 14734786].
- Found in complexes with one another: AGTR1, BMP7 [PMID 14734786].
- Found in complexes with one another: AGTR1, BMP8B [PMID 14734786].
- Found in complexes with one another: AGTR1, BTC [PMID 14734786].
- Found in complexes with one another: AGTR1, CALCA [PMID 14734786].
- Found in complexes with one another: AGTR1, CALCB [PMID 14734786].
- Found in complexes with one another: AGTR1, CCK [PMID 14734786].
- Found in complexes with one another: AGTR1, CD40LG [PMID 14734786].
- Found in complexes with one another: AGTR1, CD80 [PMID 14734786].
- Found in complexes with one another: AGTR1, CD86 [PMID 14734786].
- Found in complexes with one another: AGTR1, CGA [PMID 14734786].
- Found in complexes with one another: AGTR1, CRH [PMID 14734786].
- Found in complexes with one another: AGTR1, CSF2 [PMID 14734786].
- Found in complexes with one another: AGTR1, CSF3 [PMID 14734786].
- Found in complexes with one another: AGTR1, CXCL8 [PMID 14734786].
- Found in complexes with one another: AGTR1, DBI [PMID 14734786].
- Found in complexes with one another: AGTR1, DHH [PMID 14734786].
- Found in complexes with one another: AGTR1, DLL1 [PMID 14734786].
- Found in complexes with one another: AGTR1, DLL3 [PMID 14734786].
- Found in complexes with one another: AGTR1, DLL4 [PMID 14734786].
- Found in complexes with one another: AGTR1, EDN1 [PMID 14734786].
- Found in complexes with one another: AGTR1, EDN2 [PMID 14734786].
- Found in complexes with one another: AGTR1, EDN3 [PMID 14734786].
- Found in complexes with one another: AGTR1, EGF [PMID 14734786].
- Found in complexes with one another: AGTR1, EPO [PMID 14734786].
- Found in complexes with one another: AGTR1, EREG [PMID 14734786].
- Found in complexes with one another: AGTR1, FASLG [PMID 14734786].
- Found in complexes with one another: AGTR1, FGF1 [PMID 14734786].
- Found in complexes with one another: AGTR1, FGF10 [PMID 14734786].
- Found in complexes with one another: AGTR1, FGF11 [PMID 14734786].
- Found in complexes with one another: AGTR1, FGF13 [PMID 14734786].
- Found in complexes with one another: AGTR1, FGF14 [PMID 14734786].
- Found in complexes with one another: AGTR1, FGF16 [PMID 14734786].
- Found in complexes with one another: AGTR1, FGF17 [PMID 14734786].
- Found in complexes with one another: AGTR1, FGF18 [PMID 14734786].
- Found in complexes with one another: AGTR1, FGF19 [PMID 14734786].
- Found in complexes with one another: AGTR1, FGF2 [PMID 14734786].
- Found in complexes with one another: AGTR1, FGF20 [PMID 14734786].
- Found in complexes with one another: AGTR1, FGF21 [PMID 14734786].
- Found in complexes with one another: AGTR1, FGF22 [PMID 14734786].
- Found in complexes with one another: AGTR1, FGF23 [PMID 14734786].
- Found in complexes with one another: AGTR1, FGF3 [PMID 14734786].
- Found in complexes with one another: AGTR1, FGF4 [PMID 14734786].
- Found in complexes with one another: AGTR1, FGF5 [PMID 14734786].
- Found in complexes with one another: AGTR1, FGF6 [PMID 14734786].
- Found in complexes with one another: AGTR1, FGF7 [PMID 14734786].
- Found in complexes with one another: AGTR1, FGF8 [PMID 14734786].
- Found in complexes with one another: AGTR1, FGF9 [PMID 14734786].
- Found in complexes with one another: AGTR1, FSHB [PMID 14734786].
- Found in complexes with one another: AGTR1, GAL [PMID 14734786].
- Found in complexes with one another: AGTR1, GAST [PMID 14734786].
- Found in complexes with one another: AGTR1, GCG [PMID 14734786].
- Found in complexes with one another: AGTR1, GDF10 [PMID 14734786].
- Found in complexes with one another: AGTR1, GDF11 [PMID 14734786].
- Found in complexes with one another: AGTR1, GDF2 [PMID 14734786].
- Found in complexes with one another: AGTR1, GDF3 [PMID 14734786].
- Found in complexes with one another: AGTR1, GDF5 [PMID 14734786].
- Found in complexes with one another: AGTR1, GDF6 [PMID 14734786].
- Found in complexes with one another: AGTR1, GDF7 [PMID 14734786].
- Found in complexes with one another: AGTR1, GDF9 [PMID 14734786].
- Found in complexes with one another: AGTR1, GDNF [PMID 14734786].
- Found in complexes with one another: AGTR1, GH1 [PMID 14734786].
- Found in complexes with one another: AGTR1, GHRH [PMID 14734786].
- Found in complexes with one another: AGTR1, GIP [PMID 14734786].
- Found in complexes with one another: AGTR1, GNRH1 [PMID 14734786].
- Found in complexes with one another: AGTR1, GRP [PMID 14734786].
- Found in complexes with one another: AGTR1, HBEGF [PMID 14734786].
- Found in complexes with one another: AGTR1, HGF [PMID 14734786].
- Found in complexes with one another: AGTR1, IFNA1 [PMID 14734786].
- Found in complexes with one another: AGTR1, IFNA10 [PMID 14734786].
- Found in complexes with one another: AGTR1, IFNA13 [PMID 14734786].
- Found in complexes with one another: AGTR1, IFNA14 [PMID 14734786].
- Found in complexes with one another: AGTR1, IFNA16 [PMID 14734786].
- Found in complexes with one another: AGTR1, IFNA17 [PMID 14734786].
- Found in complexes with one another: AGTR1, IFNA2 [PMID 14734786].
- Found in complexes with one another: AGTR1, IFNA21 [PMID 14734786].
- Found in complexes with one another: AGTR1, IFNA4 [PMID 14734786].
- Found in complexes with one another: AGTR1, IFNA5 [PMID 14734786].
- Found in complexes with one another: AGTR1, IFNA6 [PMID 14734786].
- Found in complexes with one another: AGTR1, IFNA7 [PMID 14734786].
- Found in complexes with one another: AGTR1, IFNA8 [PMID 14734786].
- Found in complexes with one another: AGTR1, IFNB1 [PMID 14734786].
- Found in complexes with one another: AGTR1, IFNG [PMID 14734786].
- Found in complexes with one another: AGTR1, IFNW1 [PMID 14734786].
- Found in complexes with one another: AGTR1, IGF1 [PMID 14734786].
- Found in complexes with one another: AGTR1, IGF2 [PMID 14734786].
- Found in complexes with one another: AGTR1, IHH [PMID 14734786].
- Found in complexes with one another: AGTR1, IL10 [PMID 14734786].
- Found in complexes with one another: AGTR1, IL11 [PMID 14734786].
- Found in complexes with one another: AGTR1, IL12A [PMID 14734786].
- Found in complexes with one another: AGTR1, IL12B [PMID 14734786].
- Found in complexes with one another: AGTR1, IL13 [PMID 14734786].
- Found in complexes with one another: AGTR1, IL15 [PMID 14734786].
- Found in complexes with one another: AGTR1, IL16 [PMID 14734786].
- Found in complexes with one another: AGTR1, IL17A [PMID 14734786].
- Found in complexes with one another: AGTR1, IL18 [PMID 14734786].
- Found in complexes with one another: AGTR1, IL1A [PMID 14734786].
- Found in complexes with one another: AGTR1, IL1B [PMID 14734786].
- Found in complexes with one another: AGTR1, IL3 [PMID 14734786].
- Found in complexes with one another: AGTR1, IL4 [PMID 14734786].
- Found in complexes with one another: AGTR1, IL5 [PMID 14734786].
- Found in complexes with one another: AGTR1, IL6 [PMID 14734786].
- Found in complexes with one another: AGTR1, IL7 [PMID 14734786].
- Found in complexes with one another: AGTR1, IL9 [PMID 14734786].
- Found in complexes with one another: AGTR1, INHA [PMID 14734786].
- Found in complexes with one another: AGTR1, INHBA [PMID 14734786].
- Found in complexes with one another: AGTR1, INHBB [PMID 14734786].
- Found in complexes with one another: AGTR1, INHBC [PMID 14734786].
- Found in complexes with one another: AGTR1, INHBE [PMID 14734786].
- Found in complexes with one another: AGTR1, INS [PMID 14734786].
- Found in complexes with one another: AGTR1, JAG1 [PMID 14734786].
- Found in complexes with one another: AGTR1, JAG2 [PMID 14734786].
- Found in complexes with one another: AGTR1, KITLG [PMID 14734786].
- Found in complexes with one another: AGTR1, KNG1 [PMID 14734786].
- Found in complexes with one another: AGTR1, LEP [PMID 14734786].
- Found in complexes with one another: AGTR1, LHB [PMID 14734786].
- Found in complexes with one another: AGTR1, LIF [PMID 14734786].
- Found in complexes with one another: AGTR1, LTA [PMID 14734786].
- Found in complexes with one another: AGTR1, MLN [PMID 14734786].
- Found in complexes with one another: AGTR1, MSTN [PMID 14734786].
- Found in complexes with one another: AGTR1, NDP [PMID 14734786].
- Found in complexes with one another: AGTR1, NGF [PMID 14734786].
- Found in complexes with one another: AGTR1, NODAL [PMID 14734786].
- Found in complexes with one another: AGTR1, NPPA [PMID 14734786].
- Found in complexes with one another: AGTR1, NPY [PMID 14734786].
- Found in complexes with one another: AGTR1, NRG1 [PMID 14734786].
- Found in complexes with one another: AGTR1, NRG2 [PMID 14734786].
- Found in complexes with one another: AGTR1, NRG3 [PMID 14734786].
- Found in complexes with one another: AGTR1, NRG4 [PMID 14734786].
- Found in complexes with one another: AGTR1, NTF3 [PMID 14734786].
- Found in complexes with one another: AGTR1, NTF4 [PMID 14734786].
- Found in complexes with one another: AGTR1, OXT [PMID 14734786].
- Found in complexes with one another: AGTR1, PDGFA [PMID 14734786].
- Found in complexes with one another: AGTR1, PDGFB [PMID 14734786].
- Found in complexes with one another: AGTR1, POMC [PMID 14734786].
- Found in complexes with one another: AGTR1, PPY [PMID 14734786].
- Found in complexes with one another: AGTR1, PRL [PMID 14734786].
- Found in complexes with one another: AGTR1, PRLH [PMID 14734786].
- Found in complexes with one another: AGTR1, PYY [PMID 14734786].
- Found in complexes with one another: AGTR1, SCT [PMID 14734786].
- Found in complexes with one another: AGTR1, SHH [PMID 14734786].
- Found in complexes with one another: AGTR1, SST [PMID 14734786].
- Found in complexes with one another: AGTR1, TAC1 [PMID 14734786].
- Found in complexes with one another: AGTR1, TAC3 [PMID 14734786].
- Found in complexes with one another: AGTR1, TGFA [PMID 14734786].
- Found in complexes with one another: AGTR1, TGFB1 [PMID 14734786].
- Found in complexes with one another: AGTR1, TGFB2 [PMID 14734786].
- Found in complexes with one another: AGTR1, TGFB3 [PMID 14734786].
- Found in complexes with one another: AGTR1, THPO [PMID 14734786].
- Found in complexes with one another: AGTR1, TNF [PMID 14734786].
- Found in complexes with one another: AGTR1, TNFSF10 [PMID 14734786].
- Found in complexes with one another: AGTR1, TRH [PMID 14734786].
- Found in complexes with one another: AGTR1, TSHB [PMID 14734786].
- Found in complexes with one another: AGTR1, TXLNA [PMID 14734786].
- Found in complexes with one another: AGTR1, VEGFA [PMID 14734786].
- Found in complexes with one another: AGTR1, VEGFB [PMID 14734786].
- Found in complexes with one another: AGTR1, VEGFC [PMID 14734786].
- Found in complexes with one another: AGTR1, VEGFD [PMID 14734786].
- Found in complexes with one another: AGTR1, VIP [PMID 14734786].
- Found in complexes with one another: AGTR1, WNT1 [PMID 14734786].
- Found in complexes with one another: AGTR1, WNT10A [PMID 14734786].
- Found in complexes with one another: AGTR1, WNT10B [PMID 14734786].
- Found in complexes with one another: AGTR1, WNT11 [PMID 14734786].
- Found in complexes with one another: AGTR1, WNT16 [PMID 14734786].
- Found in complexes with one another: AGTR1, WNT2 [PMID 14734786].
- Found in complexes with one another: AGTR1, WNT2B [PMID 14734786].
- Found in complexes with one another: AGTR1, WNT3 [PMID 14734786].
- Found in complexes with one another: AGTR1, WNT3A [PMID 14734786].
- Found in complexes with one another: AGTR1, WNT4 [PMID 14734786].
- Found in complexes with one another: AGTR1, WNT5A [PMID 14734786].
- Found in complexes with one another: AGTR1, WNT5B [PMID 14734786].
- Found in complexes with one another: AGTR1, WNT6 [PMID 14734786].
- Found in complexes with one another: AGTR1, WNT7A [PMID 14734786].
- Found in complexes with one another: AGTR1, WNT7B [PMID 14734786].
- Found in complexes with one another: AGTR1, WNT8A [PMID 14734786].
- Found in complexes with one another: AGTR1, WNT8B [PMID 14734786].
- Found in complexes with one another: AGTR1, WNT9A [PMID 14734786].
- Found in complexes with one another: AGTR1, WNT9B [PMID 14734786].
- Found in complexes with one another: AGTR2, GNAS, GNB3, GNGT2 [PMID 14734786].
- Found in complexes with one another: AGTR2, GNB5 [PMID 14734786].
- Found in complexes with one another: AGT, AGTR2 [PMID 14734786].
- Found in complexes with one another: AGTR2, AREG [PMID 14734786].
- Found in complexes with one another: AGTR2, AVP [PMID 14734786].
- Found in complexes with one another: AGTR2, BDNF [PMID 14734786].
- Found in complexes with one another: AGTR2, BMP10 [PMID 14734786].
- Found in complexes with one another: AGTR2, BMP15 [PMID 14734786].
- Found in complexes with one another: AGTR2, BMP2 [PMID 14734786].
- Found in complexes with one another: AGTR2, BMP3 [PMID 14734786].
- Found in complexes with one another: AGTR2, BMP4 [PMID 14734786].
- Found in complexes with one another: AGTR2, BMP5 [PMID 14734786].
- Found in complexes with one another: AGTR2, BMP6 [PMID 14734786].
- Found in complexes with one another: AGTR2, BMP7 [PMID 14734786].
- Found in complexes with one another: AGTR2, BMP8B [PMID 14734786].
- Found in complexes with one another: AGTR2, BTC [PMID 14734786].
- Found in complexes with one another: AGTR2, CALCA [PMID 14734786].
- Found in complexes with one another: AGTR2, CALCB [PMID 14734786].
- Found in complexes with one another: AGTR2, CCK [PMID 14734786].
- Found in complexes with one another: AGTR2, CD40LG [PMID 14734786].
- Found in complexes with one another: AGTR2, CD80 [PMID 14734786].
- Found in complexes with one another: AGTR2, CD86 [PMID 14734786].
- Found in complexes with one another: AGTR2, CGA [PMID 14734786].
- Found in complexes with one another: AGTR2, CRH [PMID 14734786].
- Found in complexes with one another: AGTR2, CSF2 [PMID 14734786].
- Found in complexes with one another: AGTR2, CSF3 [PMID 14734786].
- Found in complexes with one another: AGTR2, CXCL8 [PMID 14734786].
- Found in complexes with one another: AGTR2, DBI [PMID 14734786].
- Found in complexes with one another: AGTR2, DHH [PMID 14734786].
- Found in complexes with one another: AGTR2, DLL1 [PMID 14734786].
- Found in complexes with one another: AGTR2, DLL3 [PMID 14734786].
- Found in complexes with one another: AGTR2, DLL4 [PMID 14734786].
- Found in complexes with one another: AGTR2, EDN1 [PMID 14734786].
- Found in complexes with one another: AGTR2, EDN2 [PMID 14734786].
- Found in complexes with one another: AGTR2, EDN3 [PMID 14734786].
- Found in complexes with one another: AGTR2, EGF [PMID 14734786].
- Found in complexes with one another: AGTR2, EPO [PMID 14734786].
- Found in complexes with one another: AGTR2, EREG [PMID 14734786].
- Found in complexes with one another: AGTR2, FASLG [PMID 14734786].
- Found in complexes with one another: AGTR2, FGF1 [PMID 14734786].
- Found in complexes with one another: AGTR2, FGF10 [PMID 14734786].
- Found in complexes with one another: AGTR2, FGF11 [PMID 14734786].
- Found in complexes with one another: AGTR2, FGF13 [PMID 14734786].
- Found in complexes with one another: AGTR2, FGF14 [PMID 14734786].
- Found in complexes with one another: AGTR2, FGF16 [PMID 14734786].
- Found in complexes with one another: AGTR2, FGF17 [PMID 14734786].
- Found in complexes with one another: AGTR2, FGF18 [PMID 14734786].
- Found in complexes with one another: AGTR2, FGF19 [PMID 14734786].
- Found in complexes with one another: AGTR2, FGF2 [PMID 14734786].
- Found in complexes with one another: AGTR2, FGF20 [PMID 14734786].
- Found in complexes with one another: AGTR2, FGF21 [PMID 14734786].
- Found in complexes with one another: AGTR2, FGF22 [PMID 14734786].
- Found in complexes with one another: AGTR2, FGF23 [PMID 14734786].
- Found in complexes with one another: AGTR2, FGF3 [PMID 14734786].
- Found in complexes with one another: AGTR2, FGF4 [PMID 14734786].
- Found in complexes with one another: AGTR2, FGF5 [PMID 14734786].
- Found in complexes with one another: AGTR2, FGF6 [PMID 14734786].
- Found in complexes with one another: AGTR2, FGF7 [PMID 14734786].
- Found in complexes with one another: AGTR2, FGF8 [PMID 14734786].
- Found in complexes with one another: AGTR2, FGF9 [PMID 14734786].
- Found in complexes with one another: AGTR2, FSHB [PMID 14734786].
- Found in complexes with one another: AGTR2, GAL [PMID 14734786].
- Found in complexes with one another: AGTR2, GAST [PMID 14734786].
- Found in complexes with one another: AGTR2, GCG [PMID 14734786].
- Found in complexes with one another: AGTR2, GDF10 [PMID 14734786].
- Found in complexes with one another: AGTR2, GDF11 [PMID 14734786].
- Found in complexes with one another: AGTR2, GDF2 [PMID 14734786].
- Found in complexes with one another: AGTR2, GDF3 [PMID 14734786].
- Found in complexes with one another: AGTR2, GDF5 [PMID 14734786].
- Found in complexes with one another: AGTR2, GDF6 [PMID 14734786].
- Found in complexes with one another: AGTR2, GDF7 [PMID 14734786].
- Found in complexes with one another: AGTR2, GDF9 [PMID 14734786].
- Found in complexes with one another: AGTR2, GDNF [PMID 14734786].
- Found in complexes with one another: AGTR2, GH1 [PMID 14734786].
- Found in complexes with one another: AGTR2, GHRH [PMID 14734786].
- Found in complexes with one another: AGTR2, GIP [PMID 14734786].
- Found in complexes with one another: AGTR2, GNRH1 [PMID 14734786].
- Found in complexes with one another: AGTR2, GRP [PMID 14734786].
- Found in complexes with one another: AGTR2, HBEGF [PMID 14734786].
- Found in complexes with one another: AGTR2, HGF [PMID 14734786].
- Found in complexes with one another: AGTR2, IFNA1 [PMID 14734786].
- Found in complexes with one another: AGTR2, IFNA10 [PMID 14734786].
- Found in complexes with one another: AGTR2, IFNA13 [PMID 14734786].
- Found in complexes with one another: AGTR2, IFNA14 [PMID 14734786].
- Found in complexes with one another: AGTR2, IFNA16 [PMID 14734786].
- Found in complexes with one another: AGTR2, IFNA17 [PMID 14734786].
- Found in complexes with one another: AGTR2, IFNA2 [PMID 14734786].
- Found in complexes with one another: AGTR2, IFNA21 [PMID 14734786].
- Found in complexes with one another: AGTR2, IFNA4 [PMID 14734786].
- Found in complexes with one another: AGTR2, IFNA5 [PMID 14734786].
- Found in complexes with one another: AGTR2, IFNA6 [PMID 14734786].
- Found in complexes with one another: AGTR2, IFNA7 [PMID 14734786].
- Found in complexes with one another: AGTR2, IFNA8 [PMID 14734786].
- Found in complexes with one another: AGTR2, IFNB1 [PMID 14734786].
- Found in complexes with one another: AGTR2, IFNG [PMID 14734786].
- Found in complexes with one another: AGTR2, IFNW1 [PMID 14734786].
- Found in complexes with one another: AGTR2, IGF1 [PMID 14734786].
- Found in complexes with one another: AGTR2, IGF2 [PMID 14734786].
- Found in complexes with one another: AGTR2, IHH [PMID 14734786].
- Found in complexes with one another: AGTR2, IL10 [PMID 14734786].
- Found in complexes with one another: AGTR2, IL11 [PMID 14734786].
- Found in complexes with one another: AGTR2, IL12A [PMID 14734786].
- Found in complexes with one another: AGTR2, IL12B [PMID 14734786].
- Found in complexes with one another: AGTR2, IL13 [PMID 14734786].
- Found in complexes with one another: AGTR2, IL15 [PMID 14734786].
- Found in complexes with one another: AGTR2, IL16 [PMID 14734786].
- Found in complexes with one another: AGTR2, IL17A [PMID 14734786].
- Found in complexes with one another: AGTR2, IL18 [PMID 14734786].
- Found in complexes with one another: AGTR2, IL1A [PMID 14734786].
- Found in complexes with one another: AGTR2, IL1B [PMID 14734786].
- Found in complexes with one another: AGTR2, IL3 [PMID 14734786].
- Found in complexes with one another: AGTR2, IL4 [PMID 14734786].
- Found in complexes with one another: AGTR2, IL5 [PMID 14734786].
- Found in complexes with one another: AGTR2, IL6 [PMID 14734786].
- Found in complexes with one another: AGTR2, IL7 [PMID 14734786].
- Found in complexes with one another: AGTR2, IL9 [PMID 14734786].
- Found in complexes with one another: AGTR2, INHA [PMID 14734786].
- Found in complexes with one another: AGTR2, INHBA [PMID 14734786].
- Found in complexes with one another: AGTR2, INHBB [PMID 14734786].
- Found in complexes with one another: AGTR2, INHBC [PMID 14734786].
- Found in complexes with one another: AGTR2, INHBE [PMID 14734786].
- Found in complexes with one another: AGTR2, INS [PMID 14734786].
- Found in complexes with one another: AGTR2, JAG1 [PMID 14734786].
- Found in complexes with one another: AGTR2, JAG2 [PMID 14734786].
- Found in complexes with one another: AGTR2, KITLG [PMID 14734786].
- Found in complexes with one another: AGTR2, KNG1 [PMID 14734786].
- Found in complexes with one another: AGTR2, LEP [PMID 14734786].